iSSON_1240: Lipopolysaccharide Biosynthesis,  Recycling
Organism: Shigella sonnei Ss046
8 reactions and 4 genes.

reaction | equation | compartment | EC | gene rule | PMID
GLCR1TRB1: Glucosyltransferase I LPS R1 core synthesis | R1 glucosyl inner core oligosaccharide lipid A with laurate + UDPglucose -> R1 glucosyl glucosyl inner core oligosaccharide lipid A with laurate + H+ + UDP | cytosol | - | waaV [SSON_3782] | -
GALR1TRB1: Galactosyltransferase I  LPS R1 core synthesis | R1 glucosyl glucosyl glucosyl inner core oligosaccharide lipid A with laurate + UDPgalactose -> R1 galactosyl glucosyl glucosyl glucosyl inner core oligosaccharide lipid A with laurate + H+ + UDP | cytosol | - | waaJ [SSON_3779] | -
GALR1TRB2: Galactosyltransferase II  LPS R1 core synthesis | R1 galactosyl glucosyl glucosyl glucosyl inner core oligosaccharide lipid A with laurate + UDPgalactose -> Core oligosaccharide lipid A with laurate + H+ + UDP | cytosol | - | waaW [SSON_3781] | -
HEPKB2: LPS heptose kinase II  LPS core synthesis | ATP + Heptosyl phospho heptosyl heptosyl kdo2 lipidA with laurate -> ADP + H+ + R1 inner core oligosaccharide lipid A E coli with laurate | cytosol | - | waaY [SSON_3780] | -
HEPKA2: LPS heptose kinase II  LPS core synthesis | ATP + Heptosyl-phospho-heptosyl-heptosyl-kdo2-lipidA -> ADP + H+ + R1 inner core oligosaccharide lipid A E coli | cytosol | - | waaY [SSON_3780] | -
GLCR1TRA1: Glucosyltransferase I LPS R1 core synthesis | R1 glucosyl inner core oligosaccharide lipid A + UDPglucose -> R1 glucosyl glucosyl inner core oligosaccharide lipid A + H+ + UDP | cytosol | - | waaV [SSON_3782] | -
GALR1TRA1: Galactosyltransferase I  LPS R1 core synthesis | R1 glucosyl glucosyl glucosyl inner core oligosaccharide lipid A + UDPgalactose -> R1 galactosyl glucosyl glucosyl glucosyl inner core oligosaccharide lipid A + H+ + UDP | cytosol | - | waaJ [SSON_3779] | -
GALR1TRA2: Galactosyltransferase II  LPS R1 core synthesis | R1 galactosyl glucosyl glucosyl glucosyl inner core oligosaccharide lipid A + UDPgalactose -> Core oligosaccharide lipid A + H+ + UDP | cytosol | - | waaW [SSON_3781] | -

Genes: waaV, waaW, waaJ, waaY